MNXR172426: reaction in the MetaNetX namespace

Reaction: RhebGTP (MNXM1099892) [side 1] = RhebGTP (MNXM1099892) [side 2]
Mass and charge balanced. Transport between compartments.
Compounds:
- RhebGTP (MNXM1099892; sabiorkM:30431)

The same reaction in each source database:
- SABIO-RK 14580: RhebGTP [inside] <=> RhebGTP [outside]
